Reaction class: C1b-C2b:*-*:C1y+C5a-C2y+C5a; C1y-C2y:*-*:C1b+C1x+C1y-C2b+C1x+C1y
KEGG reaction class RC03342 (atom-type changes at the reaction centre, the different atoms and the matched atoms)

Substrate-product pairs
- (3E)-3-[(1R,5R,6S)-5-Hydroxy-7-oxabicyclo[4.1.0]heptan-2-ylidene]-2-oxopropanoate / 3-[(1R,2S,5R,6S)-5-Hydroxy-7-oxabicyclo[4.1.0]heptan-2-yl]-2-oxopropanoate

Reactions
- (3E)-3-[(1R,5R,6S)-5-Hydroxy-7-oxabicyclo[4.1.0]heptan-2-ylidene]-2-oxopropanoate + NADH + H+ <=> 3-[(1R,2S,5R,6S)-5-Hydroxy-7-oxabicyclo[4.1.0]heptan-2-yl]-2-oxopropanoate + NAD+ (R11067)

Pathways
- Biosynthesis of various antibiotics (rn00998)
- Metabolic pathways (rn01100)
- Biosynthesis of secondary metabolites (rn01110)

Orthologs
- bacilysin biosynthesis oxidoreductase BacG [EC:1.3.1.-] (K19550)
